MNXR205866: reaction in the MetaNetX namespace

Reaction: 3-methylbutanoate + ATP + CoA = 3-methylbutanoyl-CoA + ADP + phosphate
Mass and charge balanced.
Compounds:
- 3-methylbutanoate (MNXM1137662; chebi:48942), C5H9O2, charge -1, SMILES CC(C)CC(=O)[O-]
- ATP (MNXM3; chebi:30616), C10H12N5O13P3, charge -4, SMILES NC1=NC=NC2=C1N=CN2[C@@H]1O[C@H](COP(=O)([O-])OP(=O)([O-])OP(=O)([O-])[O-])[C@@H](O)[C@H]1O
- CoA (MNXM727276; chebi:57287), C21H32N7O16P3S, charge -4, SMILES CC(C)(COP(=O)([O-])OP(=O)([O-])OC[C@H]1O[C@@H](N2C=NC3=C2N=CN=C3N)[C@H](O)[C@@H]1OP(=O)([O-])[O-])[C@@H](O)C(=O)NCCC(=O)NCCS
- 3-methylbutanoyl-CoA (MNXM1363975; chebi:57345), C26H40N7O17P3S, charge -4, SMILES CC(C)CC(=O)SCCNC(=O)CCNC(=O)[C@H](O)C(C)(C)COP(=O)([O-])OP(=O)([O-])OC[C@H]1O[C@@H](N2C=NC3=C2N=CN=C3N)[C@H](O)[C@@H]1OP(=O)([O-])[O-]
- ADP (MNXM40333; chebi:456216), C10H12N5O10P2, charge -3, SMILES NC1=NC=NC2=C1N=CN2[C@@H]1O[C@H](COP(=O)([O-])OP(=O)([O-])[O-])[C@@H](O)[C@H]1O
- phosphate (MNXM9; chebi:43474), HO4P, charge -2, SMILES [H]OP(=O)([O-])[O-]

The same reaction in each source database:
- VMH IVCOASadp: ATP + Coenzyme A + Isovalerate, 3-Methylbutanoate => ADP + hydrogenphosphate + Isovaleryl-CoA
